Pathway: Alkaloid biosynthesis
Organism: Aspergillus ruber (Eurotium rubrum)

Class: Alkaloid biosynthesis

Member: Echinulin prenyltransferase 1, gene echPT1, UniProt A0A2D1VNJ8, EC 2.5.1.-
  cyclo(L-tryptophyl-L-alanyl) + dimethylallyl diphosphate => preechinulin + diphosphate [RHEA:73767] PMID:29072465, PMID:33381959
  Evidence for the pathway: experimental (PMID:29072465, PMID:33381959)
Member: Echinulin prenyltransferase 2, gene echPT2, UniProt A0A2D1VNM2, EC 2.5.1.-
  preechinulin + dimethylallyl diphosphate => tardioxopiperazine B + diphosphate [RHEA:73775] PMID:29072465, PMID:33381959
  preechinulin + dimethylallyl diphosphate => tardioxopiperazine A + diphosphate [RHEA:73779] PMID:29072465, PMID:33381959
  tardioxopiperazine A + dimethylallyl diphosphate => echinulin + diphosphate [RHEA:73783] PMID:29072465, PMID:33381959
  tardioxopiperazine A + dimethylallyl diphosphate => variecolorin L + diphosphate [RHEA:73787] PMID:29072465, PMID:33381959
  neoechinulin A + dimethylallyl diphosphate => variecolorin G + diphosphate [RHEA:73791] PMID:29072465, PMID:33381959
  neoechinulin A + dimethylallyl diphosphate => isoechinulin A + diphosphate [RHEA:73795] PMID:29072465, PMID:33381959
  isoechinulin A + dimethylallyl diphosphate => dehydroechinulin + diphosphate [RHEA:73799] PMID:29072465, PMID:33381959
  neoechinulin B + dimethylallyl diphosphate => isoechinulin B + diphosphate [RHEA:73803] PMID:29072465, PMID:33381959
  Function: Prenyltransferase; part of the gene cluster that mediates the biosynthesis of echinulin family alkaloid (PubMed:29072465, PubMed:33381959). The pathway begins with the biosynthesis of the cyclic dipeptide cyclo-L-Trp-L-Ala (cyclo-TA) by the NRPS echPS via condensation of L-alanine and L-tryptophan (By similarity). The prenyltransferase echPT1 then catalyzes the first prenylation step, a reverse prenylation reaction at C2, to yield preechinulin (PubMed:29072465, PubMed:33381959). Preechinulin is the substrate of the cytochrome P450 monooxygenase echP450 that catalyzes the formation of the double bond between C10 and C11 to produce neoechulin A (PubMed:33381959). The unique prenyltransferase echPT2 functions as a competitive enzyme with echP450 for preechinulin metabolization and uses preechinulin for effective regiospecific prenylations. Preechinulin is prenylated by echPT2 at C5 or C7. C7-prenylation leads to accumulation of tardioxopiperazine B without further modification by echPT2. In contrast, the C5-prenylated tardioxopiperazine A can be prenylated again by echPT2, predominantly at C7 to form echinulin or less frequently at C4 to give variecolorin L. EchPT2 also accepts neoechilunin A to produce varlecolorin G (prenylation at C5) or isoechinulin A (prenylation at C7). EchPT2 further converts isoechinulin A into dehydroechinulin. Moreover, a yet unidentified enzyme can also convert neoechilunin A into neoechilunin B by introducing a double bond between positions C14 and C17 and thus provides a further substrate to echPT2 for C5 and C7 prenylation (PubMed:29072465, PubMed:33381959).
  Evidence for the pathway: experimental (PMID:29072465, PMID:33381959)
